EIF4G1: pathway-derived functional interactions
Reactome functional interaction network. Organism: Homo sapiens.

- EIF4G1 is acted on by [activation, same complex, shared input] PPP2CA, PPP2R1A, PPP2R2A, UPF1.
- EIF4G1 is acted on by [activation, shared input] EIF5.
- EIF4G1 is acted on by [catalysis, same complex, shared input] CNOT1, CNOT10, CNOT11, CNOT2, CNOT3, CNOT4, CNOT6, CNOT6L, CNOT7, CNOT9, EIF4A1, EIF4A2, TNKS1BP1.
- EIF4G1 is acted on by [catalysis] CNOT8, PAN2, PAN3, PARN, RPS6KB1, TUT4, TUT7.
- EIF4G1 is acted on by [expression control] ETS1.
- EIF4G1 is functionally linked, without direction, to [same complex, same reaction] HSPA1B.
- EIF4G1 is functionally linked, without direction, to [same complex, shared input] BTG4, CASC3, DIS3L2, EIF1AX, EIF2S1, EIF2S2, EIF2S3, EIF3A, EIF3B, EIF3C, EIF3D, EIF3E, EIF3F, EIF3G, EIF3H, EIF3I, EIF3J, EIF3K, EIF3L, EIF3M, EIF4A3, EIF4B, EIF4E, EIF4H, ETF1, FAU, GSPT1, GSPT2, HNRNPD, HSPA8, HSPB1, MAGOH, MAGOHB, NCBP1, NCBP2, PABPC1, PABPN1, PABPN1L, RBM8A, RNPS1, RPL10, RPL10A, RPL11, RPL12, RPL13, RPL13A, RPL14, RPL15, RPL17, RPL18, RPL18A, RPL19, RPL21, RPL22, RPL23, RPL23A, RPL24, RPL26, RPL27, RPL27A, RPL28, RPL29, RPL3, RPL30, RPL31, RPL32, RPL34, RPL35, RPL35A, RPL36, RPL36A, RPL37, RPL37A, RPL38, RPL39, RPL4, RPL41, RPL5, RPL6, RPL7, RPL7A, RPL8, RPL9, RPLP0, RPLP1, RPLP2, RPS10, RPS11, RPS12, RPS13, RPS14, RPS15, RPS15A, RPS16, RPS17, RPS18, RPS19, RPS2, RPS20, RPS21, RPS23, RPS24, RPS25, RPS26, RPS27, RPS27A, RPS28, RPS29, RPS3, RPS3A, RPS4X, RPS4Y1, RPS5, RPS6, RPS7, RPS8, RPS9, RPSA, SMG1, SMG5, SMG6, SMG7, SMG8, SMG9, UBA52, UPF2, UPF3A, UPF3B.
- EIF4G1 is functionally linked, without direction, to [same complex] EIF4E3, PAIP1.
- EIF4G1 is functionally linked, without direction, to [shared input] ARIH1, DCP1A, EIF4E2, HERC5, ISG15, PNRC2, UBB, UBC, UBE2L6.